Reaction: 7-[(3S)-(3-amino-3-methoxycarbonyl)propyl]wyosine(37) in tRNA(Phe) + S-adenosyl-L-methionine + CO2 = wybutosine(37) in tRNA(Phe) + S-adenosyl-L-homocysteine
Not balanced or not checked.
Compounds:
- 7-[(3S)-(3-amino-3-methoxycarbonyl)propyl]wyosine(37) in tRNA(Phe) (MNXM1090368; rheaG:11844)
- S-adenosyl-L-methionine (MNXM1363767; chebi:59789), C15H23N6O5S, charge 1, SMILES C[S+](CC[C@H]([NH3+])C(=O)[O-])C[C@H]1O[C@@H](N2C=NC3=C2N=CN=C3N)[C@H](O)[C@@H]1O
- CO2 (MNXM13; chebi:16526), CO2, charge 0, SMILES O=C=O
- wybutosine(37) in tRNA(Phe) (MNXM1090370; rheaG:11847)
- S-adenosyl-L-homocysteine (MNXM1102167; chebi:57856), C14H20N6O5S, charge 0, SMILES NC1=NC=NC2=C1N=CN2[C@@H]1O[C@H](CSCC[C@H]([NH3+])C(=O)[O-])[C@@H](O)[C@H]1O

The same reaction in each source database:
- Rhea: 7-[(3S)-(3-amino-3-methoxycarbonyl)propyl]wyosine(37) in tRNA(Phe) + S-adenosyl-L-methionine + CO2 = wybutosine(37) in tRNA(Phe) + S-adenosyl-L-homocysteine + 2 H(+)

Names: tRNA(Phe) {7-[3-amino-3-(methoxycarbonyl)propyl]wyosine(37)-N}-methoxycarbonyltransferase
EC numbers: 2.3.1.231 (tRNA(Phe) {7-[3-amino-3-(methoxycarbonyl)propyl]wyosine(37)-N}-methoxycarbonyltransferase)
Source identifiers: Rhea 37119
MetaNetX MNXR167270
